Caption: Model of RNA selectivity and RIG-I activation. RIG-I exists in the autoinhibited state in the absence of RNA binding where the CARD2 (C2, blue) is interacting with the Hel2i (yellow). PAMP and non-PAMP RNAs are sampled initially by RIG-I's C-terminal RD (red). PAMP RNAs (e.g. 5′ppp blunt-ended dsRNAs) bind with a high affinity (pathway on the left) to RD and the helicase domains (Hel1, Hel2, Hel2i), and the complex undergoes an induced-fit to disrupt the CARD2-Hel2i interactions by rotation of the Hel2-Hel2i subdomains, which results in new interactions with the dsRNA. These complexes have high affinity and high ATPase activity, with the potential to and undergo downstream events like ubiquitination and/or oligomerization, which ultimately leads to signaling. The RD and helicase binds weakly to non-PAMP RNAs (e.g. dsRNAs with 5′-overhang) (pathway to the right), which results in non-productive complexes with low affinity and low ATPase activity that are unable to signal, and eventually dissociate.
Paper: The autoinhibitory CARD2-Hel2i Interface of RIG-I governs RNA selection. Anand Ramanathan, et al. Nucleic Acids Res. 2016 Jan 29;44(2):896-909. PMC4737149, F7
Pathway figure: RNA selectivity and RIG-I activation
